Lobelanine <=> Lobeline
KEGG reaction R08424

[Equation]
Lobelanine <=> Lobeline

[Compounds]
Lobeline (C07475, C22H27NO2)
Lobelanine (C10157, C22H25NO2)

[Substrate-product pairs]
Lobeline / Lobelanine (RC01491)

[Pathways]
Tropane, piperidine and pyridine alkaloid biosynthesis (map00960)
Biosynthesis of secondary metabolites (map01110)

[Comment]
oxidoreduction
incomplete reaction
